Proposed molecular mechanisms for PA regulating ferroptosis in IRI-AKI
Effects and molecular mechanism of pachymic acid on ferroptosis in renal ischemia reperfusion injury. Gui-Ping Jiang, et al. Mol Med Rep. 2021 Jan;23(1):63. PMC7716408, F6

Schematic diagram of proposed molecular mechanisms for PA regulating ferroptosis in IRI-AKI. PA can improve renal function and decrease renal injury in IRI-AKI mice by activating the NRF2 signaling pathway, GSH and downstream ferroptosis-related proteins (GPX4, xCT and HO-1) to inhibit ferroptosis in the kidney. PA, pachymic acid; IRI, ischemia reperfusion injury; AKI, acute kidney injury; NRF2, nuclear factor erythroid derived 2 like 2; GSH, glutathione; GPX4, glutathione peroxidase 4; HO-1, heme oxygenase 1; xCT, glutamate transporter system; Glu, glutamic acid; Cys, cysteine.

Possible Homo sapiens genes, matched automatically to the figure's text: GPX4, SLC3A2, SLC7A11
Possible Mus musculus genes, matched automatically to the figure's text: Gpx4, Slc3a2, Slc7a11
